Il17rb: innate immunity interactions
Curated in InnateDB. Organism: Mus musculus.

- Gfi1 interacts with Il17rb (physical association; Il17rb dna). chromatin immunoprecipitation assay, natural helper lymphocyte, PMID 24141388